Tryptophan metabolism in Escherichia coli APEC O1
Subsystem of iAPECO1_1312, a genome-scale metabolic model of Escherichia coli APEC O1. It holds 1 reaction and 1 gene.

1. Tryptophan transaminase (TRPTA), EC 2.6.1.27
   2-Oxoglutarate + L-Tryptophan ⇌ L-Glutamate + Indolepyruvate C11H8NO3  (cytosol)
   Genes: APECO1_RS23155